Candidate Homo sapiens genes, from OCR of the figure and alias matching: AR, AZIN2, ESCO2, LPAR4

Caption: Biochemical Network and Pathway Operons for the Synthesis of (R,R)-2,3-butanediol and isopropanol(A) Biochemical network outlining the synthesis of (R,R)-2,3-butanediol and isopropanol in the microbial cell factory, C. necator H16, converting CO2 and H2 to pyruvate via the Calvin Cycle and redirecting carbon flux from pyruvate to (R,R)-2,3-butanediol and isopropanol as case studies. Attenuated genes are contained in red text boxes. Genes overexpressed to allow (R,R)-2,3-butanediol synthesis are contained in gray text boxes, whereas genes overexpressed for isopropanol synthesis are contained in green text boxes.(B) Pathway operons for BDO (BD2) and isopropanol (IPA4)-producing strains. Both operons rely on pBAD as inducible promoter with ribosome-binding sites as per and genes as per , noting that phaA is the native open reading frame.
Paper: A Sustainable Chemicals Manufacturing Paradigm Using CO2 and Renewable H2. Rajesh Reddy Bommareddy, et al. iScience. 2020 Jun 26;23(6):101218. PMC7303982, Figure 1
Pathway figure: Biochemical Network and Pathway Operons for the Synthesis of (R,R)-2,3-butanediol and isopropanol(A) Biochemical network outlining the synthesis of (R,R)-2,3-butanediol and isopropanol in the microbial cell factory, C
